Fe(III)-[N-(2,3-dihydroxybenzoyl)-L-serine]2 (cpd38330) in ModelSEED biochemistry

formula C20H16FeN2O11, charge -1; SMILES O=C1N[C@H](C(=O)[O-])COC(=O)[C@H](CO)NC(=O)c2cccc3c2[O][FeH]2([O]c4cccc1c4[O]2)[O]3; InChIKey BAYYDYBPOKJHII-FXMYHANSSA-M

ChEBI 143012

Formed in:
- H2O + 2 H+ + ferric 2,3-dihydroxybenzoylserine <=> 2,3-Dihydroxy-N-benzoyl-L-serine + Fe(III)-[N-(2,3-dihydroxybenzoyl)-L-serine]2 (rxn54633)
Consumed in:
- H2O + Fe(III)-[N-(2,3-dihydroxybenzoyl)-L-serine]2 <=> 2,3-Dihydroxy-N-benzoyl-L-serine + dihydroxybenzoylserine-iron (rxn54634)